A KEGG ortholog group

## Diseases
Facioscapulohumeral muscular dystrophy (H00591)

## Functional classification
KEGG Orthology (KO) > Brite Hierarchies > Protein families: genetic information processing > Chromosome and associated proteins
Chromosome and associated proteins > Eukaryotic type > Heterochromatin formation proteins > Other heterochromatin formation proteins

This ortholog is ligand-dependent nuclear receptor-interacting factor 1.
KEGG ortholog K23220
Symbol: LRIF1

## Genes in model organisms
Homo sapiens (human): LRIF1
Mus musculus (house mouse): Lrif1
Rattus norvegicus (rat): Lrif1
Danio rerio (zebrafish): lrif1, si:dkeyp-110g5.4

## Cross-references
GO: 0042974

## References
Li HJ et al. RIF-1, a novel nuclear receptor corepressor that associates with the nuclear matrix. J Cell Biochem 102:1021-35 (2007) PMID:17455211
